Organism: Escherichia coli (strain K12)

Sub-pathway: 3-deoxy-D-manno-octulosonate from D-ribulose 5-phosphate
Step 1 of 3: Arabinose 5-phosphate isomerase KdsD, gene kdsD (b3197), UniProt P45395, EC 5.3.1.13
  D-arabinose 5-phosphate <=> D-ribulose 5-phosphate [RHEA:23104] PMID:12805358, PMID:20039350
  Regulation: Completely inhibited by 10 uM of nickel, copper, cadmium and mercury ions. Inhibited by zinc with an IC(50) of 1-3 uM. Metal ion inhibition may be a mechanism to control activity in vivo.
  Function: Involved in the biosynthesis of 3-deoxy-D-manno-octulosonate (KDO), a unique 8-carbon sugar component of lipopolysaccharides (LPSs). KdsD is not essential in the KDO biosynthesis and can be substituted by GutQ. Catalyzes the reversible aldol-ketol isomerization between D-ribulose 5-phosphate (Ru5P) and D-arabinose 5-phosphate (A5P).
  Evidence for the pathway: curator inference (PMID:12805358)
Step 2 of 3: 2-dehydro-3-deoxyphosphooctonate aldolase, gene kdsA (b1215), UniProt P0A715, EC 2.5.1.55
  D-arabinose 5-phosphate + phosphoenolpyruvate + H2O = 3-deoxy-alpha-D-manno-2-octulosonate-8-phosphate + phosphate [RHEA:14053]
  Location: Cytoplasm
  Function: Synthesis of KDO 8-P which is required for lipid A maturation and cellular growth.
Step 3 of 3: 3-deoxy-D-manno-octulosonate 8-phosphate phosphatase KdsC, gene kdsC (b3198), UniProt P0ABZ4, EC 3.1.3.45
  3-deoxy-alpha-D-manno-2-octulosonate-8-phosphate + H2O = 3-deoxy-alpha-D-manno-oct-2-ulosonate + phosphate [RHEA:11500]
  Cofactors: Mg(2+)
  Evidence for the pathway: by similarity

Pathway: 3-deoxy-D-manno-octulosonate biosynthesis (carbohydrate biosynthesis) in Escherichia coli (strain K12).
